# XBAT32 (uncharacterized protein)

Organism: Arabidopsis thaliana
Source: UbiBrowser, known E3 ligase substrates

E3 family: RING

Substrates (2):
- ACS4 (1-aminocyclopropane-1-carboxylate synthase 4): PMID 22199232
- ACS7 (1-amino-cyclopropane-1-carboxylate synthase 7): PMID 22199232
